alpha-D-glucose 1,6-bisphosphate + L-seryl-[protein] = O-phospho-L-seryl-[protein] + alpha-D-glucose 6-phosphate
Rhea reaction RHEA:68752

Left side:
- alpha-D-glucose 1,6-bisphosphate [α-D-glucose 1,6-bisphosphate(4−)]: CHEBI:58392; formula C6H10O12P2, charge -4; SMILES O=P([O-])([O-])OC[C@H]1O[C@H](OP(=O)([O-])[O-])[C@H](O)[C@@H](O)[C@@H]1O
- L-seryl-[protein]: GENERIC:9863; reactive part L-serine residue (CHEBI:29999)
Right side:
- O-phospho-L-seryl-[protein]: GENERIC:11604; reactive part O-phospho-L-serine residue (CHEBI:83421)
- alpha-D-glucose 6-phosphate [α-D-glucose 6-phosphate(2−)]: CHEBI:58225; formula C6H11O9P, charge -2; SMILES O=P([O-])([O-])OC[C@H]1O[C@H](O)[C@H](O)[C@@H](O)[C@@H]1O
Reaction SMILES (left to right): O=P([O-])([O-])OC[C@H]1O[C@H](OP(=O)([O-])[O-])[C@H](O)[C@@H](O)[C@@H]1O.*N[C@@H](CO)C(*)=O>>*N[C@@H](COP(=O)([O-])[O-])C(*)=O.O=P([O-])([O-])OC[C@H]1O[C@H](O)[C@H](O)[C@@H](O)[C@@H]1O
Status: approved, chemically balanced.
Cross-references: EcoCyc RXN-16998; MetaCyc RXN-16998
Comment: RHEA:68752 part of RHEA:23536

Enzymes curated in Swiss-Prot (31 proteins, 23 organisms):
- Drosophila melanogaster (Fruit fly): Pgm1, Phosphoglucomutase 1 (Q9VUY9; experimental; PMID:44190)
- Homo sapiens (Human): PGM1, Phosphoglucomutase-1 (P36871; experimental; PMID:25288802, PMID:15378030); PGM2, Phosphopentomutase (Q96G03; experimental; PMID:17804405)
- Arabidopsis thaliana (Mouse-ear cress): At1g23190, Probable phosphoglucomutase, cytoplasmic 1 (O49299; by similarity); PGMP, Phosphoglucomutase, chloroplastic (Q9SCY0; curator inference; PMID:10759515); At1g70730, Probable phosphoglucomutase, cytoplasmic 2 (Q9SGC1; by similarity)
- Aspergillus fumigatus (strain ATCC MYA-4609 / CBS 101355 / FGSC A1100 / Af293) (Neosartorya fumigata): pgmA, Phosphoglucomutase (Q4WY53; by similarity)
- Aspergillus nidulans (strain FGSC A4 / ATCC 38163 / CBS 112.46 / NRRL 194 / M139) (Emericella nidulans): pgmB, Phosphoglucomutase (Q9P931; by similarity)
- Aspergillus oryzae (strain ATCC 42149 / RIB 40) (Yellow koji mold): pgmA, Phosphoglucomutase (P57749; by similarity)
- Bos taurus (Bovine): PGM1, Phosphoglucomutase-1 (Q08DP0; by similarity)
- Brassica napus (Rape): PGMP, Phosphoglucomutase, chloroplastic (Q9SMM0; by similarity)
- Bromus inermis (Smooth brome grass) (Bromopsis inermis): PGM1, Phosphoglucomutase, cytoplasmic (Q9SNX2; by similarity)
- Dictyostelium discoideum (Social amoeba): pgmB, Probable phosphoglucomutase-2 (Q54UQ2; by similarity)
- Macaca fascicularis (Crab-eating macaque) (Cynomolgus monkey): PGM1, Phosphoglucomutase-1 (Q4R5E4; by similarity)
- Marchantia polymorpha (Common liverwort) (Marchantia aquatica): PGM1, Phosphoglucomutase 1, chloroplastic (A0A2R6W0K6; by similarity)
- Mesembryanthemum crystallinum (Common ice plant) (Cryophytum crystallinum): PGM1, Phosphoglucomutase, cytoplasmic (P93262; by similarity)
- Mus musculus (Mouse): Pgm2, Phosphopentomutase (Q7TSV4; by similarity); Pgm1, Phosphoglucomutase-1 (Q9D0F9; by similarity)
- Oryctolagus cuniculus (Rabbit): PGM1, Phosphoglucomutase-1 (P00949; curator inference; PMID:1328221)
- Pisum sativum (Garden pea) (Lathyrus oleraceus): PGMP, Phosphoglucomutase, chloroplastic (Q9SM59; by similarity); PGM1, Phosphoglucomutase, cytoplasmic (Q9SM60; by similarity)
- Pongo abelii (Sumatran orangutan) (Pongo pygmaeus abelii): PGM2, Phosphopentomutase (Q5RFI8; by similarity)
- Populus tremula (European aspen): PGM1, Phosphoglucomutase, cytoplasmic (Q9ZSQ4; by similarity)
- Rattus norvegicus (Rat): Pgm1, Phosphoglucomutase-1 (P38652; curator inference; PMID:8224913)
- Saccharomyces cerevisiae (strain ATCC 204508 / S288c) (Baker's yeast): PGM1, Phosphoglucomutase 1 (P33401; curator inference; PMID:23103740); PGM2, Phosphoglucomutase 2 (P37012; curator inference; PMID:1100398, PMID:23103740, PMID:4992300)
- Schizosaccharomyces pombe (strain 972 / ATCC 24843) (Fission yeast): SPBC32F12.10, Phosphoglucomutase (O74374; by similarity)
- Solanum tuberosum (Potato): PGM1, Phosphoglucomutase, cytoplasmic (Q9M4G4; by similarity); PGMP, Phosphoglucomutase, chloroplastic (Q9M4G5; by similarity)
- Zea mays (Maize): Phosphoglucomutase, cytoplasmic 1 (P93804; curator inference; PMID:9662542); Phosphoglucomutase, cytoplasmic 2 (P93805; by similarity)

Literature: PMID:21246636, PMID:15238632
